Target: IFT80
Organism: Homo sapiens
Identifier: Q9P2H3
Protein name: Intraflagellar transport protein 80 homolog

Regulation collected from pathway and interaction resources:
- AR (Androgen receptor) regulates transcription of IFT80 [HTRIdb; PMID 20610535]
- FOXP3 (Forkhead box protein P3) regulates transcription of IFT80 [HTRIdb; PMID 20554955]
- Transcription factors without a cited paper, each regulates transcription of IFT80: E2F1 [ENCODE-proximal, JASPAR, PAZAR, RegNetwork, TRED, DoRothEA confidence A]

Intercellular roles and location: intracellular